Functional roles, each with the reactions it catalyses.

Glutathione synthetase (EC 6.3.2.3)
  rxn00351: ATP + Glycine + gamma-Glutamylcysteine => ADP + Phosphate + GSH + H+
Hypothetical radical SAM family enzyme in heat shock gene cluster, similarity with CPO of BS HemN-type
  rxn02303: O2 + 2 H+ + CoproporphyrinogenIII => 2 H2O + 2 CO2 + ProtoporphyrinogenIX
DNA polymerase III delta prime subunit (EC 2.7.7.7)
  rxn13783: (nothing) <=> DNA replication

The SEED subsystem above is Heat shock dnaK gene cluster extended.
Class: Stress Response